Emd (MGI:MGI:108117)
GO-CAM causal activity model. Organism: Mus musculus.

Annotated activities:
- Emd acts causally upstream of or within skeletal muscle cell differentiation [genetic interaction: PMID 19720741]
- Emd has protein binding; input Tmem240 [physical interaction: PMID 32535204]
Other statements:
- Emd (located in TMEM240-body) [direct assay: PMID 32535204]
- Emd (located in nuclear inner membrane) [author statement supported by traceable reference: PMID 11591818]
- Emd (located in nuclear lamina) [author statement supported by traceable reference: PMID 11591818]
- Emd (located in nuclear membrane) [direct assay: PMID 17164264]
- Emd (located in nucleus) [direct assay: PMID 22349700]